Polyketide sugar unit biosynthesis in an unnamed organism
Subsystem of iRhto1108C (BioModels MODEL2408140001), a genome-scale metabolic model of an unnamed organism. It holds 1 reaction and 1 gene.
The model assigns no subsystems; reactions are grouped by the KEGG pathway of their KEGG reaction, so a group may be only a fragment of its pathway.

1. dTDP-4-dehydrorhamnose reductase, EC 1.1.1.133
   dTDP-4-dehydro-6-deoxy-L-mannose + H+ + NADPH -> dTDP-L-rhamnose + NADP(+)  (cytoplasm)
   Genes: rt3425
   KEGG R02777